Enzyme: pyrimidine-deoxynucleoside 1'-dioxygenase
EC 1.14.11.10
Class: Oxidoreductases > Acting on paired donors, with incorporation or reduction of molecular oxygen > With 2-oxoglutarate as one donor, and incorporation of one atom of oxygen into each donor
Systematic name: 2'-deoxyuridine,2-oxoglutarate:oxygen oxidoreductase (1'-hydroxylating)
Also called: deoxyuridine-uridine 1'-dioxygenase

Reaction:
- 2'-deoxyuridine + 2-oxoglutarate + O2 = uracil + 2-deoxyribonolactone + succinate + CO2

Reactions in KEGG:
- Deoxyuridine + 2-Oxoglutarate + Oxygen <=> Deoxyribonolactone + Uracil + Succinate + CO2 (R02486)

Substrates:
- 2'-deoxyuridine; 2-oxoglutarate; O2

Products:
- uracil; 2-deoxyribonolactone; succinate; CO2

Comment:
- Requires iron(II) and ascorbate. cf. EC 1.14.11.3, pyrimidine-deoxynucleoside 2'-dioxygenase.

History:
- EC 1.14.11.10 created 1989, modified 2002

References:
- Stubbe J. Identification of two alpha-ketoglutarate-dependent dioxygenases in extracts of Rhodotorula glutinis catalyzing deoxyuridine hydroxylation. J Biol Chem 260:9972-5 (1985) PMID:4040518
